MNXR120921: reaction in the MetaNetX namespace

Reaction: diphosphate + (31R)-8,12-diethylbacteriochlorophyll c = (2E,6E)-farnesyl diphosphate + (31R)-8,12-diethylbacteriochlorophyllide c + H(+)
Mass and charge balanced.
Compounds:
- diphosphate (MNXM11; chebi:33019), HO7P2, charge -3, SMILES [H]OP(=O)([O-])OP(=O)([O-])[O-]
- (31R)-8,12-diethylbacteriochlorophyll c (MNXM165286; metacycM:CPD-18863), C50H61MgN4O4, charge -1, SMILES CCC1=C(C)C2=CC3=C([C@@H](C)O)C(C)=C4C(C)=C5[C@@H](C)[C@H](CCC(=O)OC/C=C(\C)CC/C=C(\C)CCC=C(C)C)C6=N5~[Mg]5(N7C(=CC1=N2~5)C(CC)=C1C(=O)[CH-]C6=C17)N34
- (2E,6E)-farnesyl diphosphate (MNXM1363833; chebi:175763), C15H25O7P2, charge -3, SMILES CC(C)=CCC/C(C)=C/CC/C(C)=C/COP(=O)([O-])OP(=O)([O-])[O-]
- (31R)-8,12-diethylbacteriochlorophyllide c (MNXM163620; metacycM:CPD-18860), C35H36MgN4O4, charge -2, SMILES CCC1=C(C)C2=CC3=C([C@@H](C)O)C(C)=C4C(C)=C5[C@@H](C)[C@H](CCC(=O)[O-])C6=N5~[Mg]5(N7C(=CC1=N2~5)C(CC)=C1C(=O)[CH-]C6=C17)N34
- H(+) (MNXM1; mnx:PROTON), H, charge 1, SMILES [H+]
EC numbers: 2.5.1.bl

The same reaction in each source database:
- MetaCyc RXN-17446: (31R)-8,12-diethylbacteriochlorophyllide c + (2E,6E)-farnesyl diphosphate + H+ => (31R)-8,12-diethylbacteriochlorophyll c + diphosphate
